Caption: Signaling abnormalities and impairment of neurotrophic cascades that underlie the neurobiological basis of bipolar disorder. Lithium increases their expression and/or levels, thus inducing neuroprotective and neurotrophic effects. Activation of brain neurotransmitter-coupled G-proteins induces PLC hydrolysis of PIP2 to IP3 and DAG (not shown), which activates PKC. IP3 binds to the IP3R, thus inducing the release of ER calcium stores. Elevated intracellular calcium levels have been described in bipolar disorder and may increase the risk of apoptosis. The neuroprotective protein Bcl-2 downregulates ER calcium release through an IP3R–dependent mechanism. The same effect is induced by lithium treatment, which also increases Bcl-2 levels. IP3 is recycled by IMPase, another of lithium’s targets. Cellular signaling through Wnt glycoproteins and frizzled receptors result in GSK-3β inhibition, a critical cellular target and effector for diverse proteins. Inhibition of GSK-3β prevents β-catenin phosphorylation and stimulates its translocation to the nucleus, thus targeting transcription of specific genes activating neurotrophic effects and synaptogenesis. Activation of the BDNF receptor (Trk-B) activates the ERK/MAPK pathway, which inhibits GSK-3β and BAD. Activation of the extracellular signal-regulated kinase-mitogen- activated protein kinase pathway by BDNF increases the expression of nuclear CREB, which facilitates the expression of neurotrophic/neuroprotective proteins such as Bcl-2 and BDNF. BDNF also activates the PI3K pathway, which indirectly inhibits GSK-3β and BAD. Mitochondrial Bcl-2 and Bcl-xl also inhibit pro-apoptotic activation of BAD, as well as consequent mitochondrial increase in calcium influx and cytochrome C release. Bcl-2 = B-cell lymphoma-2; BDNF = brain-derived neurotrophic factor; CREB = cAMP response element binding protein; DAG = diacylglycerol; ERK = extracellular regulated kinase; GSK = glycogen synthase kinase; IMPase = inositol monophosphatase; IP3 = inositol 1,4,5-triphosphate 3; PI3K = phosphatidylinositol-3 kinase; PIP2 = phosphoinositide 4,5-biphosphate; PKC = protein kinase C; PLC = phospholipase C; PTP = permeability membrane pore; TrkB = tyrosine receptor kinase B; RAS= RAt Sarcoma; AKT = B; PLA2 = Phospholipase A2; PLC= Phospholipase C; VEFG = Vascular endothelial growth factor; NT-3 = Neurotrophin-3.
Paper: Translating neurotrophic and cellular plasticity: from pathophysiology to improved therapeutics for bipolar disorder. M. G. Soeiro-de-Souza, et al. Acta Psychiatr Scand. ;126(5):332-341. PMC3936785, F1
Pathway figure: Signaling abnormalities and impairment of neurotrophic cascades that underlie the neurobiological basis of bipolar disorder
